LRWD1 (leucine-rich repeats and WD repeat domain containing 1)
Signalling relations curated in SPIKE. Organism: Homo sapiens.

Upstream: ATM regulates (effect not stated) LRWD1 by phosphorylation [Matsuoka 2007, PMID 17525332]